EC 3.1.3.90: maltose 6'-phosphate phosphatase

Other names: maltose 6'-P phosphatase
Class: Hydrolases (EC 3.-.-.-) > Acting on ester bonds (EC 3.1.-.-) > Phosphoric monoester hydrolases (EC 3.1.3.-)
Reaction catalysed:
- alpha-maltose 6'-phosphate + H2O = D-maltose + phosphate
Rhea reactions: alpha-maltose 6'-phosphate + H2O = D-maltose + phosphate (RHEA:36295)
Comments:
- The enzyme from the bacterium Enterococcus faecalis also has activity with the sucrose isomer turanose 6'-phosphate (alpha-D-glucopyranosyl-(1->3)-D-fructose 6-phosphate).

Swiss-Prot proteins (1 in 1 organisms):
- Enterococcus faecalis (strain TX4000 / JH2-2): mapP (E6ENP9)
